Pathway figure: Molecular mechanisms of exercise contributing to tissue regeneration
Paper: Molecular mechanisms of exercise contributing to tissue regeneration. Jibao Chen, et al. Signal Transduct Target Ther. 2022;7:383. PMC9709153, F3
Text mining of the figure suggests these Homo sapiens genes: NRG1, SRF, IGF1, IGF1R, MTOR, CITED4, BDNF
Text mining of the figure suggests these Mus musculus genes: Nrg1, Srf, Mtor, Cited4, Bdnf

Caption: PI3K/Akt signaling pathway. The PI3K/Akt pathway is mainly activated by an array of growth factors, such as IGF-1, NRG1, VEGF, and BDNF. Akt can be directly activated by Notch signaling. The PI3K/Akt pathway mainly acts as the upstream of mTOR activation. The activation of mTOR promotes cardiomyogenesis, myogenesis, and neurogenesis via various signaling. Importantly, PI3K/Akt axis inhibits C/EBPβ, thus upregulating CITED4 to activate mTOR and promoting myogenesis. Additionally, the PI3K/Akt axis inhibits FOXOs, promoting myogenesis. eNOS is upregulated by the PI3K/Akt axis, promoting angiogenesis. Created with BioRender
